rpl13 (ZFIN:ZDB-GENE-031007-1)
Organism: Danio rerio
Type: Gene Ontology causal activity model

Annotated activities:
- rpl13 acts causally upstream of or within regulation of cell cycle [PMID 15138505]